# L-rhamnono-1,4-lactonase
KEGG ortholog K18338
Symbol: LRA2
EC: 3.1.1.65

Reactions catalysed:
- L-Rhamnono-1,4-lactone + H2O <=> L-Rhamnonate (R03772)

Pathways:
- Fructose and mannose metabolism (map00051)
- Metabolic pathways (map01100)
- Microbial metabolism in diverse environments (map01120)

Functional classification:
- Enzymes > 3. Hydrolases > 3.1  Acting on ester bonds > 3.1.1  Carboxylic-ester hydrolases > 3.1.1.65  L-rhamnono-1,4-lactonase

Cross-references:
- GO: 0050033

References:
- Watanabe S et al. Eukaryotic and bacterial gene clusters related to an alternative pathway of nonphosphorylated L-rhamnose metabolism. J Biol Chem 283:20372-82 (2008) doi:10.1074/jbc.M801065200
